Caption: Fungus-induced changes in expression of the wheat lignin biosynthesis pathway. A, Schematic of pathways leading to lignin formation in plants. Metabolite analysis of Z. tritici-infected wheat leaves identified increased levels of Phe and ferulate during the late stages of infection. B, Relative expression changes of lignin biosynthetic pathway components in wheat leaves from 1 to 14 with Z. tritici. Green shading indicates significant down-regulation (adjusted P < 0.05), while red shading indicates up-regulation (adjusted P < 0.05). PAL, Phenylalanine ammonia lyase; C4H, cinnamate 4-hydroxylase; C3H, p-coumarate 3-hydroxylase; COMT, caffeic acid O-methyl transferase; F5H, ferulate 5-hydroxylase; 4CL, 4-coumarate:CoA ligase; CCR, cinnamoyl-CoA reductase; CCoA-3H, cinnamyl alcohol dehydrogenase; CCoA-OMT, caffeoyl-CoA O-methyltransferase; CAD, cinnamyl-alcohol dehydrogenase.
Paper: Transcriptome and Metabolite Profiling of the Infection Cycle of Zymoseptoria tritici on Wheat Reveals a Biphasic Interaction with Plant Immunity Involving Differential Pathogen Chromosomal Contributions and a Variation on the Hemibiotrophic Lifestyle Definition. Jason J. Rudd, et al. Plant Physiol. 2015 Mar;167(3):1158-1185. PMC4348787, F8
Pathway figure: Fungus-induced changes in expression of the wheat lignin biosynthesis pathway
